Organism: Homo sapiens
Source: PhosphoSitePlus regulatory sites

Modified sites with a known effect (4):
- S212 phosphorylation: PSPVPPLsPIHSNQQ | domain AF-4 | function: protein degradation; molecular association, regulation; intracellular localization | process: transcription, induced | protein binding: 14-3-3 theta (induced); CDK9 (induced) | note: nuclear import-export | PMID 21574958
- T220 phosphorylation: PIHSNQQtLPRTQGS | domain AF-4 | function: protein degradation; molecular association, regulation; intracellular localization | process: transcription, induced | protein binding: 14-3-3 theta (induced); CDK9 (induced) | note: nuclear import-export | PMID 21574958
- K972 acetylation: DLHMREAkKMKQKAE | function: molecular association, regulation; intracellular localization | process: transcription, inhibited | protein binding: MLLT3 (disrupted); CDK9 (disrupted); ELL (disrupted) | note: Acetylation inhibits SEC component recruitment and is required for  transcription inhibition and cell survival after exposure to genotoxic reagents. | PMID 31611376
- K973 acetylation: LHMREAKkMKQKAEL | function: molecular association, regulation; intracellular localization | process: transcription, inhibited | protein binding: MLLT3 (disrupted); CDK9 (disrupted); ELL (disrupted) | note: Acetylation inhibits SEC component recruitment and is required for  transcription inhibition and cell survival after exposure to genotoxic reagents. | PMID 31611376

Protein: AFF1 (ALF transcription elongation factor 1)
Protein type: Oncoprotein; Transcription factor
UniProt: P51825
